Protein: mpr1
Species: Schizosaccharomyces pombe
Database: Gene Ontology annotations (PomBase)
Regulator gene: SPBC725.02, histidine-containing response regulator phosphotransferase Mpr1

Targets (1):
- mcs4 (SPBC887.10), response regulator Mcs4: target of histidine phosphotransfer kinase activity, mutant phenotype, during or as part of cellular response to oxidative stress, positive regulation of p38MAPK cascade, PMID 10749922; target of histidine phosphotransfer kinase activity, direct assay, PMID 10940030; target of histidine phosphotransfer kinase activity, direct assay, during or as part of cellular response to oxidative stress, PMID 17559414
